Data on one enzyme class from the literature (BRENDA)
Reaction: 2-dehydro-D-gluconate + NADP+ = 2,5-didehydro-D-gluconate + NADPH + H+

Reaction and mechanism:
- 2-dehydro-D-gluconate + NADP+ = 2,5-didehydro-D-gluconate + NADPH + H+ (catalytic mechanism); Corynebacterium sp. [Khurana 1998]
- 2-dehydro-D-gluconate + NADP+ = 2,5-didehydro-D-gluconate + NADPH + H+ (enzyme also possesses beta-keto ester reductase activity); Escherichia coli [Habrych 2002]
- 2-dehydro-D-gluconate + NADP+ = 2,5-didehydro-D-gluconate + NADPH + H+ (reaction mechanism); Corynebacterium sp. [Khurana 2000]
- 2-dehydro-D-gluconate + NADP+ = 2,5-didehydro-D-gluconate + NADPH + H+ (reaction mechanism of wild-type and F22Y/K232G/R238H/A272G mutant enzyme); Corynebacterium sp. [Sanli 2004]

Natural substrates and products:
- substrate specificity, no activity with ethyl propionyl acetate and ethyl butyryl acetate; Escherichia coli, Escherichia coli BL21-(DE3) [Habrych 2002]
- the enzyme catalyzes degradation of estradiol, estrone, testosterone, and methyltestosterone, overview; Comamonas testosteroni, Comamonas testosteroni ATCC 11996 [Chen 2015]
- 2,5-didehydro-D-gluconate + NADPH + H+ -> 2-dehydro-D-gluconate + NADP+; Corynebacterium glutamicum [Kaswurm 2013a]
- 2,5-didehydro-D-gluconate + NADPH -> 2-oxo-L-gulonic acid + NADP+ (step in the biosynthesis of L-ascorbic acid); Corynebacterium sp. [Sanli 2004]
- 2-dehydro-D-gulonate + NADP+ -> 2,5-didehydro-D-gluconate + NADPH + H+; Comamonas testosteroni, Comamonas testosteroni ATCC 11996 [Chen 2015]
- ethyl 2-ethylacetoacetate + NADPH -> ethyl (2R)-ethyl-(3S)-hydroxybutanoate + NADP+ (stereospecific reaction); Escherichia coli [Habrych 2002]
- ethyl 2-methylacetoacetate + NADPH -> ethyl (2R)-methyl-(3S)-hydroxybutanoate + NADP+ (stereospecific reaction); Escherichia coli [Habrych 2002]
- ethyl acetoacetate + NADPH -> ethyl (3S)-hydroxybutanoate + NADP+ (stereospecific reaction); Escherichia coli [Habrych 2002]

Substrates and products:
- isozyme A is more stable than isozyme B but less active; Corynebacterium sp. [Sanli 2004]
- 1,2-naphthoquinone + NADPH -> ? + NADP+; Escherichia coli [Ko 2005]
- 2,5-didehydro-D-gluconate + NADH -> 2-keto-L-gulonate + NAD+; Corynebacterium sp. [Banta 2002a, Banta 2002b]
- 2,5-didehydro-D-gluconate + NADH -> 2-keto-L-gulonate + NAD+ (170fold lower reduction rate with NADH compared to NADPH); Corynebacterium sp., Corynebacterium sp. ATCC 31090 [Miller 1987]
- 2,5-didehydro-D-gluconate + NADPH + H+ -> 2-dehydro-D-gluconate + NADP+; Corynebacterium glutamicum [Kaswurm 2013b]
- 2,5-didehydro-D-gluconate + NADPH -> 2-keto-L-gulonate + NADP+; Corynebacterium sp., Corynebacterium sp. SHS 0007, Escherichia coli, Escherichia coli BL21-(DE3) [Sonoyama 1987, Habrych 2002]
- 2,5-didehydro-D-gluconate + NADPH -> 2-keto-L-gulonate + NADP+ (both isoenzymes A and B are specific for NADPH); Escherichia coli [Yum 1999]
- 2,5-didehydro-D-gluconate + NADPH -> 2-oxo-L-gulonic acid + NADP+ (i.e. 2,5-diketo-D-gluconic acid or 2,5-DKG, stereospecific reaction; product: i.e. 2-keto-L-gulonic acid or 2-KLG, product is a precursor for L-ascorbic acid); Corynebacterium sp. [Sanli 2004]
- 2,5-didehydro-D-gluconate + NADPH <=> 2-keto-L-gulonate + NADP+ (stereospecific reduction to 2-keto-L-gulonate, no activity with D-fructose, L-sorbose, 5-keto-D-gluconate, 2-keto-L-gulonate, 2-keto-D-gluconate, pyruvate or hydroxypyruvate); Corynebacterium sp., Corynebacterium sp. ATCC 31090 [Miller 1987]
- 2,5-diketo-D-gluconate + NADPH -> ? + NADP+; Escherichia coli [Ko 2005]
- 2-carboxybenzaldehyde + NADPH -> 2-hydroxybenzoate + NADP+; Escherichia coli [Ko 2005]
- 3-nitrobenzaldehyde + NADPH -> 3-nitrobenzyl alcohol + NADP+; Escherichia coli [Ko 2005]
- 4-nitrobenzaldehyde + NADPH -> 4-nitrobenzyl alcohol + NADP+; Escherichia coli [Ko 2005]
- 5-keto-D-fructose + NADPH -> L-sorbose + NADP+; Corynebacterium sp., Corynebacterium sp. ATCC 31090 [Miller 1987]
- 5-keto-D-fructose + NADPH -> L-sorbose + NADP+ (isoenzymes I and II); Corynebacterium sp., Corynebacterium sp. SHS 0007 [Sonoyama 1987]
- benzaldehyde + NADPH -> benzyl alcohol + NADP+; Escherichia coli [Ko 2005]
- D-glucuronic acid + NADPH -> ? + NADP+; Escherichia coli [Ko 2005]
- D-xylose + NADPH -> ? + NADP+; Escherichia coli [Ko 2005]
- dihydroxyacetone + NADPH -> glycerol + NADP+; Corynebacterium sp., Corynebacterium sp. SHS 0007, Corynebacterium sp. ATCC 31090 [Sonoyama 1987, Miller 1987]
- DL-glyceraldehyde + NADPH + H+ -> glycerol + NADP+; Escherichia coli [Ko 2005]
- ethyl 2-methylacetoacetate + NADPH + H+ -> ethyl (2R)-methyl-(3S)-hydroxybutanoate + NADP+ (7% activity with NADH); Escherichia coli, Escherichia coli BL21-(DE3) [Habrych 2002]
- ethyl-(2R)-allylacetoacetate + NADPH -> ? (250% of activity with ethyl-2-methylacetoacetate); Escherichia coli [Habrych 2002]
- ethyl-(2R)-ethylacetoacetate + NADPH -> ethyl-(2R)-ethyl-(3S)-hydroxybutanoate + NADP+ (120% of activity with ethyl-2-methylacetoacetate); Escherichia coli, Escherichia coli BL21-(DE3) [Habrych 2002]
- ethylacetoacetate + NADPH -> ethyl-(3S)-hydroxybutanoate + NADP+ (53% of activity with ethyl-2-methylacetoacetate); Escherichia coli, Escherichia coli BL21-(DE3) [Habrych 2002]
- methylglyoxal + NADPH -> ? + NADP+; Escherichia coli [Ko 2005]
- phenylglyoxal + NADPH -> ? + NADP+; Escherichia coli [Ko 2005]

Cofactors:
- cofactor binding structure of wild-type and F22Y/K232G/R238H/A272G mutant enzyme, involved Lys232, Ala272, and Arg238; Corynebacterium sp. [Sanli 2004]
- NADH (7% of the activity with NADPH); Escherichia coli [Habrych 2002]
- NADH (F22Y/K232G/R238H/A272G mutant enzyme); Corynebacterium sp. [Sanli 2004]
- NADP+; Corynebacterium sp., Escherichia coli, Comamonas testosteroni [Sonoyama 1987, Miller 1987, Yum 1999, Habrych 2002, Chen 2015]
- NADPH; Corynebacterium sp., Escherichia coli, Corynebacterium glutamicum [Sonoyama 1987, Miller 1987, Yum 1999, Habrych 2002, Ko 2005, Kaswurm 2013a]
- NADPH (dependent on); Escherichia coli [Habrych 2002]
- NADPH (preferred cofactor of the wild-type enzyme); Corynebacterium sp. [Sanli 2004]

Inhibitors (-):
- 2,5-didehydro-D-gluconate (substrate inhibition of isozyme B, not of isozyme A, at high concentrations); Corynebacterium sp. [Sanli 2004]
- Cu2+ (0.5 mM, strong inhibition); Corynebacterium sp. [Miller 1987]
- Fe3+ (0.5 mM, strong inhibition); Corynebacterium sp. [Miller 1987]
- NADP+ (competitive product inhibition); Corynebacterium sp. [Miller 1987]
- Ni2+ (0.5 mM, strong inhibition); Corynebacterium sp. [Miller 1987]
- Zn2+ (0.5 mM, strong inhibition); Corynebacterium sp. [Miller 1987]

Ki:
- 0.026 mM for NADP+; Corynebacterium sp. [Miller 1987]

KM:
- 0.01 mM for NADPH; Corynebacterium sp. [Miller 1987]
- 0.0123 mM for 2,5-didehydro-D-gluconate (isoenzyme A, F22Y mutant enzyme); Corynebacterium sp. [Khurana 2000]
- 0.0312 mM for 2,5-didehydro-D-gluconate (isoenzyme A, wild-type); Corynebacterium sp. [Khurana 2000]
- 0.039 mM for NADPH (F22Y/A272G isoenzyme A mutant); Corynebacterium sp. [Banta 2002b]
- 0.055 mM for NADPH (F22Y/S233T/R235S/R238H/A272G isoenzyme A mutant); Corynebacterium sp. [Banta 2002b]
- 0.058 mM for NADPH (F22Y/K232G/R238H/A272G isoenzyme A mutant); Corynebacterium sp. [Banta 2002b]
- 0.071 mM for NADPH (F22Y/K232G/R235T/R238H/A272G isoenzyme A mutant); Corynebacterium sp. [Banta 2002b]
- 0.13 mM for NADPH (K232G/R238H isoenzyme A mutant); Corynebacterium sp. [Banta 2002b]
- 0.15 mM for NADPH (F22Y/K232G/R235G/R238H/A272G isoenzyme A mutant); Corynebacterium sp. [Banta 2002b]
- 0.39 mM for 2,5-didehydro-D-gluconate (F22Y/K232G/R235T/R238H/A272G isoenzyme A mutant); Corynebacterium sp. [Banta 2002b]
- 0.66 mM for NADH (K232G/R238H isoenzyme A mutant); Corynebacterium sp. [Banta 2002b]
- 1.2 mM for NADH (F22Y/K232G/R238H/A272G isoenzyme A mutant); Corynebacterium sp. [Banta 2002b]
- 1.4 mM for NADH (isoenzyme A, wild-type); Corynebacterium sp. [Banta 2002b]
- 1.8 mM for 2,5-didehydro-D-gluconate (isoenzyme I); Corynebacterium sp. [Sonoyama 1987]
- 110 mM for 2,5-didehydro-D-gluconate (K232G/R238H isoenzyme A mutant); Corynebacterium sp. [Banta 2002b]
- 12 mM for NADPH (isoenzyme I); Corynebacterium sp. [Sonoyama 1987]
- 13 mM for 2,5-didehydro-D-gluconate (F22Y/K232G/R235G/R238E/A272G isoenzyme A mutant); Corynebacterium sp. [Banta 2002b]
- 13 mM for 2,5-didehydro-D-gluconate (K232G/R238H isoenzyme A mutant); Corynebacterium sp. [Banta 2002b]
- 13 mM for NADPH (isoenzyme II); Corynebacterium sp. [Sonoyama 1987]
- 13.5 mM for 2,5-didehydro-D-gluconate (isoenzyme II); Corynebacterium sp. [Sonoyama 1987]
- 130 mM for 2,5-didehydro-D-gluconate (isoenzyme A, wild-type); Corynebacterium sp. [Banta 2002b]
- 150 mM for 2,5-didehydro-D-gluconate (F22Y/K232G/R235T/R238E/A272G isoenzyme A mutant); Corynebacterium sp. [Banta 2002b]
- 155 mM for 5-keto-D-fructose; Corynebacterium sp. [Miller 1987]
- 160 mM for dihydroxyacetone; Corynebacterium sp. [Miller 1987]
- 2 mM for NADH (isoenzyme A, K232G mutant); Corynebacterium sp. [Banta 2002a]
- 2.05 mM for methylglyoxal (YqhE); Escherichia coli [Ko 2005]
- 2.1 mM for NADH (isoenzyme A, R238H mutant); Corynebacterium sp. [Banta 2002a]
- 2.2 mM for glycerol; Corynebacterium sp. [Miller 1987]
- 2.4 mM for NADH (F22Y/A272G isoenzyme A mutant); Corynebacterium sp. [Banta 2002b]
- 2.46 mM for methylglyoxal (YafB); Escherichia coli [Ko 2005]
- 2.6 mM for NADH (isoenzyme A, wild-type); Corynebacterium sp. [Banta 2002a]
- 2.7 mM for NADH (F22Y/K232G/R235G/R238H/A272G isoenzyme A mutant); Corynebacterium sp. [Banta 2002b]
- 2.8 mM for NADH (isoenzyme A, K232S mutant); Corynebacterium sp. [Banta 2002a]
- 26 mM for 2,5-didehydro-D-gluconate; Corynebacterium sp. [Miller 1987]
- 27 mM for 2,5-didehydro-D-gluconate (F22Y/S232T/R235S/R238H/A272G isoenzyme A mutant); Corynebacterium sp. [Banta 2002b]
- 3.1 mM for ethyl 2-methylacetoacetate (pH 7.0, 30°C, with a cofactor level 20fold higher than the Km value); Escherichia coli [Habrych 2002]
- 3.1 mM for ethyl-2-methylacetoacetate; Escherichia coli [Habrych 2002]
- 3.4 mM for NADH (F22Y/K232G/R235G/R238E/A272G isoenzyme A mutant); Corynebacterium sp. [Banta 2002b]
- 3.9 mM for NADH (F22Y/S233T/R235S/R238H/A272G isoenzyme A mutant); Corynebacterium sp. [Banta 2002b]
- 3.9 mM for NADH (isoenzyme A, K232M mutant); Corynebacterium sp. [Banta 2002a]
- 3.9 mM for NADH (isoenzyme A, K232Q mutant); Corynebacterium sp. [Banta 2002a]
- 30 mM for 2,5-didehydro-D-gluconate (F22Y/A272G isoenzyme A mutant); Corynebacterium sp. [Banta 2002b]
- 32 mM for 2,5-didehydro-D-gluconate (F22Y/K232G/R235G/R238H/A272G isoenzyme A mutant); Corynebacterium sp. [Banta 2002b]
- 32 mM for 2,5-didehydro-D-gluconate (F22Y/K232G/R238H/A272G isoenzyme A mutant); Corynebacterium sp. [Banta 2002b]
- 43 mM for 2,5-didehydro-D-gluconate (F22Y/K232G/R235G/R238H/A272G isoenzyme A mutant); Corynebacterium sp. [Banta 2002b]
- 5.2 mM for NADH (F22Y/K232G/R235T/R238E/A272G isoenzyme A mutant); Corynebacterium sp. [Banta 2002b]
- 7.2 mM for 2,5-didehydro-D-gluconate (F22Y/A272G isoenzyme A mutant); Corynebacterium sp. [Banta 2002b]
- 8.4 mM for NADH (isoenzyme A, R235G mutant); Corynebacterium sp. [Banta 2002a]
- 8.4 mM for NADH (isoenzyme A, R238E mutant); Corynebacterium sp. [Banta 2002a]
- 8.7 mM for 2,5-didehydro-D-gluconate (F22Y/K232G/R235T/R238H/A272G isoenzyme A mutant); Corynebacterium sp. [Banta 2002b]
- 8.8 mM for NADH (isoenzyme A, R235T mutant); Corynebacterium sp. [Banta 2002a]
- 9.1 mM for 2,5-didehydro-D-gluconate (F22Y/K232G/R238H/A272G isoenzyme A mutant); Corynebacterium sp. [Banta 2002b]

kcat:
- 1.23 s-1 for NADH (F22Y/A272G isoenzyme A mutant); Corynebacterium sp. [Banta 2002b]
- 10 s-1 for NADH (F22Y/K232G/R235G/R238E/A272G isoenzyme A mutant); Corynebacterium sp. [Banta 2002b]
- 16.5 s-1 for NADH (F22Y/K232G/R238H/A272G isoenzyme A mutant); Corynebacterium sp. [Banta 2002b]
- 18.3 s-1 for NADH (F22Y/K232G/R235G/R238H/A272G isoenzyme A mutant); Corynebacterium sp. [Banta 2002b]
- 18.3 s-1 for NADPH (F22Y/A272G isoenzyme A mutant); Corynebacterium sp. [Banta 2002b]
- 18.3 s-1 for NADPH (F22Y/K232G/R235G/R238H/A272G isoenzyme A mutant); Corynebacterium sp. [Banta 2002b]
- 2.17 s-1 for NADPH (F22Y/S233T/R235S/R238H/A272G isoenzyme A mutant); Corynebacterium sp. [Banta 2002b]
- 2.6 s-1 for ethyl 2-methylacetoacetate (pH 7.0, 30°C); Escherichia coli [Habrych 2002]
- 2.6 s-1 for ethyl-2-methylacetoacetate; Escherichia coli [Habrych 2002]
- 2.83 s-1 for NADH (isoenzyme A, wild-type); Corynebacterium sp. [Banta 2002b]
- 20 s-1 for NADH (K232G/R238H isoenzyme A mutant); Corynebacterium sp. [Banta 2002b]
- 27.62 s-1 for methylglyoxal (YqhE); Escherichia coli [Ko 2005]
- 29.15 s-1 for methylglyoxal (YafB); Escherichia coli [Ko 2005]
- 3.33 s-1 for NADPH (K232G/R238H isoenzyme A mutant); Corynebacterium sp. [Banta 2002b]
- 68.3 s-1 for NADH (F22Y/K232G/R235T/R238E/A272G isoenzyme A mutant); Corynebacterium sp. [Banta 2002b]
- 7 s-1 for NADPH (F22Y/K232G/R235T/R238H/A272G isoenzyme A mutant); Corynebacterium sp. [Banta 2002b]
- 7.33 s-1 for NADPH (F22Y/K232G/R238H/A272G isoenzyme A mutant); Corynebacterium sp. [Banta 2002b]
- 8.33 s-1 for 2,5-didehydro-D-gluconate; Corynebacterium sp. [Miller 1987]
- 8.5 s-1 for NADH (F22Y/S233T/R235S/R238H/A272G isoenzyme A mutant); Corynebacterium sp. [Banta 2002b]
- 81 s-1 for methylglyoxal (YafB); Escherichia coli [Ko 2005]

Specific activity:
- 0.01 µmol/min/mg (YafB, 1 mM 2-carboxybenzaldehyde as substrate); Escherichia coli [Ko 2005]
- 0.01 µmol/min/mg (YafB, 10 mM D-xylose as substrate); Escherichia coli [Ko 2005]
- 0.01 µmol/min/mg (YqhE, 1 mM 2-carboxybenzaldehyde as substrate); Escherichia coli [Ko 2005]
- 0.0153 µmol/min/mg (YafB, 10 mM D-glucuronic acid as substrate); Escherichia coli [Ko 2005]
- 0.0195 µmol/min/mg; Corynebacterium sp. [Ji 2001]
- 0.0247 µmol/min/mg (YqhE, 10 mM D-glucuronic acid as substrate); Escherichia coli [Ko 2005]
- 0.0401 µmol/min/mg (YafB, 1 mM 2,5-diketo-D-gluconate as substrate); Escherichia coli [Ko 2005]
- 0.0424 µmol/min/mg (YafB, 0.1 mM 1,2-naphthoquinone as substrate); Escherichia coli [Ko 2005]
- 0.0519 µmol/min/mg (YqhE, 1 mM 2,5-diketo-D-gluconate as substrate); Escherichia coli [Ko 2005]
- 0.0949 µmol/min/mg (YqhE, 10 mM D-xylose as substrate); Escherichia coli [Ko 2005]
- 0.127 µmol/min/mg (YqhE, 0.1 mM 1,2-naphthoquinone as substrate); Escherichia coli [Ko 2005]
- 1.36 µmol/min/mg (YafB, 1 mM DL-glyceraldehyde as substrate); Escherichia coli [Ko 2005]
- 10.3 µmol/min/mg (YqhE, 1 mM 4-nitrobenzaldehyde as substrate); Escherichia coli [Ko 2005]
- 14.9 µmol/min/mg (YafB, 1 mM methylglyoxal as substrate); Escherichia coli [Ko 2005]
- 2.21 µmol/min/mg (YqhE, 1 mM DL-glyceraldehyde as substrate); Escherichia coli [Ko 2005]
- 2.23 µmol/min/mg (YafB, 1 mM 3-nitrobenzaldehyde as substrate); Escherichia coli [Ko 2005]
- 2.5 µmol/min/mg (YqhE, 1 mM 3-nitrobenzaldehyde as substrate); Escherichia coli [Ko 2005]
- 2.79 µmol/min/mg (YafB, 1 mM benzaldehyde as substrate); Escherichia coli [Ko 2005]
- 21 µmol/min/mg (YqhE, 1 mM methylglyoxal as substrate); Escherichia coli [Ko 2005]
- 3.38 µmol/min/mg; Corynebacterium sp. [Miller 1987]
- 3.88 µmol/min/mg (YqhE, 1 mM benzaldehyde as substrate); Escherichia coli [Ko 2005]
- 39.1 µmol/min/mg (YafB, 1 mM phenylglyoxal as substrate); Escherichia coli [Ko 2005]
- 6.3 µmol/min/mg; Escherichia coli [Habrych 2002]
- 6.53 µmol/min/mg (YafB, 1 mM 4-nitrobenzaldehyde as substrate); Escherichia coli [Ko 2005]
- 64.4 µmol/min/mg (YqhE, 1 mM phenylglyoxal as substrate); Escherichia coli [Ko 2005]

Function:
- three consensus sequences of the AKR superfamily are found as GxxxxDxAxxY, LxxxGxxxPxxGxG and LxxxxxxxxxDxxxxH. GxxxxDxAxxY is the active site, LxxxGxxxPxxGxG is the cofactor-binding site for NAD(P)(H), and LxxxxxxxxxDxxxxH is required for supporting the 3D structure; Comamonas testosteroni [Chen 2015]
- evolution (the enzyme belongs to the AKR superfamily, monomeric (alpha/beta) 8-barrel proteins which bind NAD(P)(H) to metabolize an array of substrates); Comamonas testosteroni [Chen 2015]
- malfunction (compared to the wild-type, the knockout mutation of the endogenous 2,5DKR gene results in lower degradation of estradiol and methyltestosterone but has no effct on degradation of estrone and testosterone. Cell growth on ethanol, oestrone, estradiol, testosterone or methyltestosterone is reduced in the mutant strain compared to the wild-type); Comamonas testosteroni [Chen 2015]
- physiological function (2,5-diketo-D-gluconic acid reductase catalyses the reduction of 2,5-diketo-D-gluconic acid to 2-keto-L-gulonic acid, a direct precursor (lactone) of L-ascorbic acid (vitamin C). This reaction is an essential step in the biocatalytic production of the food supplement vitamin C from D-glucose or D-gluconic acid); Corynebacterium glutamicum [Kaswurm 2013a]

Expression:
- up-regulated (the enzyme expression is significantly induced by estrone, estradiol, and methyltestosterone, and slightly by progesterone, but not by testosterone); Comamonas testosteroni [Chen 2015]

Variants:
- construction of enzyme gene knockout mutant M-AKR, that shows decreased degradation activity with testosterone, estradiol, oestrone, and methyltestosterone compared to the wild-type enzyme. Compared to the wild-type, the mutation of the endogenous 2,5DKR gene results in lower degradation of estradiol and methyltestosterone but has no effct on degradation of estrone and testosterone; Comamonas testosteroni [Chen 2015]
- evaluation of the food grade expression systems NICE, Lactococcus lactis, and pSIP, Lactobacillus plantarum, for the production of 2,5-diketo-D-gluconic acid reductase from Corynebacterium glutamicum that also satisfies food safety requirements. Both systems are suitable for 2,5-DKG reductase expression, maximum production yields are obtained with Lactobacillus plantarum/pSIP609 by pH control at 6.5, overview; Corynebacterium glutamicum [Kaswurm 2013a]
- mutagenesis of 3 amino acids in the cofactor-binding pocket, mutations lead to higher activity with NADH as cofactor; Corynebacterium sp. [Banta 2002c]
- A272G (mutation increases Km and kcat compared to the wild-type enzyme); Corynebacterium sp. [Sanli 2004]
- F22Y (isoenzyme A, similar kcat as wild-type); Corynebacterium sp. [Khurana 2000]
- F22Y (mutation reduces Km and increases kcat by 50% compared to the wild-type enzyme); Corynebacterium sp. [Sanli 2004]
- F22Y/A272G (increased activity compared to the wild-type enzyme, substrate inhibition at substrate concentrations above 17.5 mM); Corynebacterium sp. [Sanli 2004]
- F22Y/A272G (isoenzyme A, reduced kcat for NADH); Corynebacterium sp. [Banta 2002b]
- F22Y/K232G/R235G/R238E/A272G (isoenzyme A, increase in kcat for NADH); Corynebacterium sp. [Banta 2002b]
- F22Y/K232G/R235G/R238H/A272G (isoenzyme A, increase in kcat for NADH); Corynebacterium sp. [Banta 2002b]
- F22Y/K232G/R235T/R238E/A272G (isoenzyme A, 24fold increase in kcat for NADH); Corynebacterium sp. [Banta 2002b]
- F22Y/K232G/R238H/A272G (isoenzyme A, increase in kcat forNADH); Corynebacterium sp. [Banta 2002b]
- F22Y/K232G/R238H/A272G (mutant shows a higher activity with NADH compared to the wild-type enzyme); Corynebacterium sp. [Sanli 2004]
- F22Y/S232T/R235S/R238H/A272G (isoenzyme A, increase in kcat for NADH); Corynebacterium sp. [Banta 2002b]
- K232 (isoenzyme A, designed to improve the ability to use NADH as cofactor); Corynebacterium sp. [Banta 2002a]
- K232G/R238H (isoenzyme A, increase in kcat for NADH); Corynebacterium sp. [Banta 2002b]
- K232Q (isoenzyme A, designed to improve the ability to use NADH as cofactor); Corynebacterium sp. [Banta 2002a]
- K232S (isoenzyme A, designed to improve the ability to use NADH as cofactor); Corynebacterium sp. [Banta 2002a]
- Q192R (isoenzyme A, 2.5fold increase in kcat); Corynebacterium sp. [Khurana 2000]
- R235G (isoenzyme A, designed to improve the ability to use NADH as cofactor); Corynebacterium sp. [Banta 2002a]
- R235T (isoenzyme A, designed to improve the ability to use NADH as cofactor); Corynebacterium sp. [Banta 2002a]
- R238E (isoenzyme A, designed to improve the ability to use NADH as cofactor); Corynebacterium sp. [Banta 2002a]
- R238H (isoenzyme A, designed to improve the ability to use NADH as cofactor, 7fold higher activity with NADH than wild-type); Corynebacterium sp. [Banta 2002a]

Subunits:
- x * 29000; Corynebacterium sp. [Sanli 2004]
- x * 39400, about, sequence calculation, x * 41600, recombinant His-tagged enzyme, SDS-PAGE; Comamonas testosteroni [Chen 2015]
- monomer (1 * 29000, isoenzymes A and B, SDS-PAGE); Escherichia coli [Yum 1999]
- monomer (1 * 29992, deduced from nucleotide sequence); Corynebacterium sp. [Miller 1987]
- monomer (1 * 31800, SDS-PAGE); Escherichia coli [Habrych 2002]
- monomer (1 * 34000, SDS-PAGE); Corynebacterium sp. [Miller 1987]
- monomer (isoenzymes I and II); Corynebacterium sp. [Sonoyama 1987]

Molecular weight:
- 29000 Da (1 * 29000, isoenzymes A and B, SDS-PAGE); Escherichia coli [Yum 1999]
- 29000 Da (isoenzyme I); Corynebacterium sp. [Sonoyama 1987]
- 29000 Da (x * 29000); Corynebacterium sp. [Sanli 2004]
- 29992 Da (1 * 29992, deduced from nucleotide sequence); Corynebacterium sp. [Miller 1987]
- 30000 Da (isoenzymes A and B, gel filtration); Escherichia coli [Yum 1999]
- 31800 Da (1 * 31800, SDS-PAGE); Escherichia coli [Habrych 2002]
- 34000 Da (1 * 34000, SDS-PAGE); Corynebacterium sp. [Miller 1987]
- 34000 Da (isoenzyme II); Corynebacterium sp. [Sonoyama 1987]
- 35000 Da (gel filtration); Corynebacterium sp. [Miller 1987]

pH optimum:
- 6-7 (isoenzyme I); Corynebacterium sp. [Sonoyama 1987]
- 6-7.5 (isoenzyme II); Corynebacterium sp. [Sonoyama 1987]
- 6.4 (reduction of 2,5-didehydro-D-gluconate); Corynebacterium sp. [Miller 1987]
- 7 (assay at); Escherichia coli [Habrych 2002]
- 7 (isoenzyme B); Escherichia coli [Yum 1999]
- 7.5 (isoenzyme A); Escherichia coli [Yum 1999]
- 9.2 (oxidation of 2-keto-L-gulonate); Corynebacterium sp. [Miller 1987]

pH range:
- 4.5-9.3 (reduction of 2,5-didehydro-D-gluconate); Corynebacterium sp. [Miller 1987]
- 8-10.3 (oxidation of 2-keto-L-gulonate); Corynebacterium sp. [Miller 1987]

Temperature optimum:
- 30 °C (assay at); Escherichia coli [Habrych 2002]

Thermal stability:
- thermodynamic stability study of wild-type and F22Y/K232G/R238H/A272G mutant enzyme; Corynebacterium sp. [Sanli 2004]

Stability:
- isozyme A is more stable than isozyme B but less active; Corynebacterium sp. [Sanli 2004]

Storage:
- -70°C, 20 mM Tris-HCl, pH 7.5, over 6 months, no loss of activity; Corynebacterium sp. [Miller 1987]
- 4°C, pH 6.5-7.5, at least 2 months, no loss of activity; Corynebacterium sp. [Miller 1987]
- 4°C, purified enzyme, 400 mM potassium phoshate buffer, pH 7.0, several weeks without appreciable loss of activity; Escherichia coli [Habrych 2002]

Crystal structure:
- 10 mg/ml purified recombinant F22Y/K232G/R238H/A272G mutant enzyme in complex with NADH in 25 mM Tris-HCl, pH 7.5, 1 mM NADH, hanging drop vapour diffusion method, room temperature, equal volumes, 0.005 ml each, of protein and crystallization solution against 1 ml reservoir crystallization solution containing 1.5 M lithium sulfate, 0.1 M Na-HEPES, pH 7.5, 7-10 days, X-ray diffraction structure determination and analysis at 2.0 A resolution, molecular replacment, molecular modeling of substrate and cofactor binding; Corynebacterium sp. [Sanli 2004]
- isoenzyme A, hanging drop-vapour diffusion, 1.9 A resolution of apo enzyme; Corynebacterium sp. [Sanli 2001]
- isoenzyme A, hanging-drop vapour diffusion, X-ray structure of complex with NADPH, 2.1 A resolution; Corynebacterium sp. [Khurana 1998]

Cloning:
- expression in Escherichia coli; Corynebacterium glutamicum [Kaswurm 2013b]
- expression of isoenzyme A in Escherichia coli; Corynebacterium sp. [Sanli 2001]
- expresssion of several isoenzyme A mutants in Escherichia coli; Corynebacterium sp. [Banta 2002a]
- gene CTATCC11996_22452, genetic organization, DNA and amino acid sequence determination and analysis, sequence comparisons and phylogenetic analysis and tree, recombinant overexpression of His-tagged enzyme in Escherichia coli strain BL21(DE3); Comamonas testosteroni [Chen 2015]
- gene dkr, recombinant expression in Lactococcus lactis subsp. cremoris strains MG1363 or NZ3900 and Lactobacillus plantarum strain WCFS1 using food-grade vectors; Corynebacterium glutamicum [Kaswurm 2013a]
- gne yqhE, DNA and amino acid sequence determination and analysis; Escherichia coli [Habrych 2002]
- isoenzyme A, expression in Acetobacter cerinus; Corynebacterium sp. [Khurana 1998]
- overexpression of isoenzymes A and B; Escherichia coli [Yum 1999]

Purification:
- ammonium sulfate, DEAE-Sepharose, Matrix Red-A, Sephacryl S-200, hypatite C; Escherichia coli [Habrych 2002]
- DEAE-cellulose, Cibacron blue F3GA agarose, gel filtration; Corynebacterium sp. [Miller 1987]
- DEAE-Sepharose column chromatography and Superdex 200 gel filtration; Escherichia coli [Ko 2005]
- native enzyme from strain BL21(DE3), 730fold to homogeneity by ammonium sulfate fractionation, DEAE ion exchange and Red-A affinity chromatography, ultrafiltration, hypatite C-resin chromatography, and a second ultrafiltration step; Escherichia coli [Habrych 2002]
- recombinant His-tagged enzyme from Escherichia coli strain BL21(DE3) by nickel affinity chromatography; Comamonas testosteroni [Chen 2015]
- recombinant isoenzyme A; Corynebacterium sp. [Khurana 1998]
- recombinant isoenzyme A, Red A dye-affinity, anion exchange, gel filtration; Corynebacterium sp. [Sanli 2001]
- recombinant isoenzymes A and B, affinity chitin-binding tag; Escherichia coli [Yum 1999]

Application:
- biotechnology (enzyme is a target for the construction of a NADH-utilizing mutant strain in the industrial production of vitamin C); Corynebacterium sp. [Sanli 2004]
- synthesis (enzymatic production of the vitamin C precursor 2-keto-L-gulonate (2-KLG) from 2,5-diketo-D-gluconate (2,5-DKG) by coupling 2,5-diketo-D-gluconic acid reductase via its coenzyme to glucose dehydrogenase. The bienzymatic process shows complicated inhibition patterns caused by reaction products, NADP+ and NADPH. The key parameters for a fast and efficient conversion are the NADP(H) concentration, the volumetric activity of 2,5-DKG reductase, the ratio of synthetic enzyme activity to regenerate enzyme activity and the glucono-1,5-lactone concentration. By modeling the space-time yield of the process is nearly doubled and the coenzyme concentration reduced threefold); Corynebacterium glutamicum [Kaswurm 2013b]
- synthesis (enzyme can be used in the industrial production of vitamin C); Corynebacterium sp. [Sanli 2004]
- synthesis (enzyme may be useful for the synthesis of the ascorbate precursor 2-keto-L-gulonate); Escherichia coli [Yum 1999]

Enzyme: EC 1.1.1.274: 2,5-didehydrogluconate reductase (2-dehydro-D-gluconate-forming).
Class: Oxidoreductases > Acting on the CH-OH group of donors > With NAD+ or NADP+ as acceptor
Synonyms: 2,5-diketo-D-gluconate reductase, 2,5-diketo-D-gluconic acid reductase, 2,5-diketo-gluconate reductase, 2,5-DKG, 2,5-DKG reductase, 2,5-DKGR, 2,5DKGR, beta-keto ester reductase, CTATCC11996_22452, Dkr, YafB, YqhE, YqhE reductase
KEGG pathways: Glycerolipid metabolism
MetaCyc pathways: D-galacturonate degradation IV; L-ascorbate biosynthesis VIII (engineered pathway); cytidine-5'-diphosphate-glycerol biosynthesis; ketogluconate metabolism
BRENDA pathways: degradation of sugar acids; ketogluconate metabolism; lipid metabolism
Protein:
- Corynebacterium sp., Escherichia coli, Comamonas testosteroni, Comamonas testosteroni ATCC 11996 [Miller 1987, Khurana 1998, Ji 2001, Banta 2002b, Habrych 2002, Ko 2005, Chen 2015]
- 2,5-diketo-D-gluconate reductases I and II; Corynebacterium sp. [Sonoyama 1987]
- isoenzyme A; Corynebacterium sp. [Khurana 2000]
- dkgA (P06632); Corynebacterium sp. [Sanli 2001, Banta 2002a, Banta 2002c]
- dkgA (P06632) (2 isozymes A and B); Corynebacterium sp. [Sanli 2004]
- dkgB (P30863); Escherichia coli [Yum 1999]
- dkr (H9CWC0); Corynebacterium glutamicum [Kaswurm 2013b]
- dkr (H9CWC0) (gene dkr); Corynebacterium glutamicum [Kaswurm 2013a]
Names used:
- 2,5-diketo-D-gluconate reductase; Escherichia coli [Habrych 2002]
- 2,5-diketo-D-gluconic acid reductase; Corynebacterium sp., Corynebacterium glutamicum, Comamonas testosteroni [Sanli 2004, Kaswurm 2013a, Chen 2015]
- 2,5-diketo-gluconate reductase; Escherichia coli [Ko 2005]
- 2,5-DKG; Escherichia coli [Habrych 2002, Ko 2005]
- 2,5-DKG reductase; Corynebacterium glutamicum [Kaswurm 2013a]
- 2,5-DKGR; Corynebacterium sp. [Sanli 2004]
- 2,5DKGR; Comamonas testosteroni [Chen 2015]
- beta-keto ester reductase; Escherichia coli [Habrych 2002]
- CTATCC11996_22452; Comamonas testosteroni [Chen 2015]
- Dkr; Corynebacterium glutamicum [Kaswurm 2013b]
- YafB; Escherichia coli [Ko 2005]
- YqhE; Escherichia coli [Habrych 2002, Ko 2005]

References:
[Sonoyama 1987] Sonoyama, T.; Kobayashi, K. Purification and properties of two 2,5-diketo-D-gluconate reductases from a mutant strain derived from Corynebacterium sp (1987), J. Ferment. Technol., 65, 311-317.
[Miller 1987] Miller, J.V.; Estell, D.A.; Lazarus, R.A. Purification and characterization of 2,5-diketo-D-gluconate reductase from Corynebacterium sp (1987), J. Biol. Chem., 262, 9016-9020.
[Khurana 1998] Khurana, S.; Powers, D.B.; Anderson, S.; Blaber, M. Crystal structure of 2,5-diketo-D-gluconic acid reductase A complexed with NADPH at 2.1 A resolution (1998), Proc. Natl. Acad. Sci. USA, 95, 6768-6773.
[Yum 1999] Yum, D.Y.; Lee, B.Y.; Pan, J.G. Identification of the yqhE and yafB genes encoding two 2,5-diketo-D-gluconate reductases in Escherichia coli (1999), Appl. Environ. Microbiol., 65, 3341-3346.
[Khurana 2000] Khurana, S.; Sanli, G.; Powers, D.B.; Anderson, S.; Blaber, M. Molecular modeling of substrate binding in wild-type and mutant Corynebacteria 2,5-diketo-D-gluconate reductases (2000), Proteins, 39, 68-75.
[Ji 2001] Ji, A.; Gao, P. Substrate selectivity of Gluconobacter oxydans for production of 2,5-diketo-D-gluconic acid and synthesis of 2-keto-L-gulonic acid in a multienzyme system (2001), Appl. Biochem. Biotechnol., 94, 213-223.
[Sanli 2001] Sanli, G.; Blaber, M. Structural assembly of the active site in an aldo-keto reductase by NADPH cofactor (2001), J. Mol. Biol., 309, 1209-1218.
[Banta 2002a] Banta, S.; Swanson, B.A.; Wu, S.; Jarnagin, A.; Anderson, S. Alteration of the specificity of the cofactor-binding pocket of Corynebacterium 2,5-diketo-D-gluconic acid reductase A (2002), Protein Eng., 15, 131-140.
[Banta 2002b] Banta, S.; Swanson, B.A.; Wu, S.; Jarnagin, A.; Anderson, S. Optimizing an artificial metabolic pathway: engineering the cofactor specificity of Corynebacterium 2,5-diketo-D-gluconic acid reductase for use in vitamin C biosynthesis (2002), Biochemistry, 41, 6226-6236.
[Habrych 2002] Habrych, M.; Rodriguez, S.; Stewart, J.D. Purification and identification of an Escherichia coli beta-keto ester reductase as 2,5-diketo-D-gluconate reductase YqhE (2002), Biotechnol. Prog., 18, 257-261.
[Banta 2002c] Banta, S.; Anderson, S. Verification of a novel NADH-binding motif: combinatorial mutagenesis of three amino acids in the cofactor-binding pocket of Corynebacterium 2,5-diketo-D-gluconic acid reductase (2002), J. Mol. Evol., 55, 623-631.
[Sanli 2004] Sanli, G.; Banta, S.; Anderson, S.; Blaber, M. Structural alteration of cofactor specificity in Corynebacterium 2,5-diketo-D-gluconic acid reductase (2004), Protein Sci., 13, 504-512.
[Ko 2005] Ko, J.; Kim, I.; Yoo, S.; Min, B.; Kim, K.; Park, C. Conversion of methylglyoxal to acetol by Escherichia coli aldo-keto reductases (2005), J. Bacteriol., 187, 5782-5789.
[Kaswurm 2013a] Kaswurm, V.; Nguyen, T.T.; Maischberger, T.; Kulbe, K.D.; Michlmayr, H. Evaluation of the food grade expression systems NICE and pSIP for the production of 2,5-diketo-D-gluconic acid reductase from Corynebacterium glutamicum (2013), AMB Express, 3, 7-7.
[Kaswurm 2013b] Kaswurm, V.; van Hecke, W.; Kulbe, K.; Ludwig, R. Engineering of a bi-enzymatic reaction for efficient production of the ascorbic acid precursor 2-keto-L-gulonic acid (2013), Biochem. Eng. J., 79, 104-111.
[Chen 2015] Chen, Y.; Ji, W.; Zhang, H.; Zhang, X.; Yu, Y. Cloning, expression and characterization of a putative 2,5-diketo-D-gluconic acid reductase in Comamonas testosteroni (2015), Chem. Biol. Interact., 234, 229-235 .